Caption: Brassinolide biosynthetic pathway displaying both early (A) and late (B) C-6 oxidation. Putative location of the deficient and insensitive Arabidopsis, pea (lk, lka, and lkb), and tomato (dpy, dwarf, and cu-3) mutants are indicated.
Paper: A Putative Role for the Tomato Genes DUMPY and  CURL-3 in Brassinosteroid Biosynthesis and Response. Chala V. Koka, et al. Plant Physiol. 2000 Jan;122(1):85-98. PMC58847, F1
Pathway figure: Brassinolide biosynthetic pathway displaying both early (A) and late (B) C-6 oxidation
